L-tryptophan biosynthesis in Candida albicans (strain SC5314 / ATCC MYA-2876) (Yeast)

Class: Amino-acid biosynthesis

Sub-pathway: L-tryptophan from chorismate
Step 3 of 5: N-(5'-phosphoribosyl)anthranilate isomerase, gene TRP1 (CAALFM_C100120CA), UniProt P43073, EC 5.3.1.24
  N-(5-phospho-beta-D-ribosyl)anthranilate = 1-(2-carboxyphenylamino)-1-deoxy-D-ribulose 5-phosphate [RHEA:21540]
